Insect hormone biosynthesis (pathway)

ModelSEED model template for human. Each reaction is followed by the functional roles that bring it into a model.

NADP + 2-trans,6-trans-Farnesol <=> NADPH + H+ + 2-trans,6-trans-Farnesal (rxn02337; conditional)
  requires: farnesol dehydrogenase (EC 1.1.1.216)
H2O + Farnesyldiphosphate <=> PPi + Farnesol (rxn11530; conditional)
NADPH + O2 + H+ + Methyl farnesoate <=> H2O + NADP + Juvenile hormone III (rxn11534; conditional)
H2O + Juvenile hormone III <=> H+ + Methanol + Juvenile hormone III acid (rxn11535; conditional)
  requires: juvenile-hormone esterase (EC 3.1.1.59)
S-Adenosyl-L-methionine + Juvenile hormone III acid <=> S-Adenosyl-homocysteine + Juvenile hormone III (rxn11537; conditional)
H2O + Juvenile hormone III <=> (10S)-Juvenile hormone III diol (rxn11539; gapfilling)
H2O + (10S)-Juvenile hormone III diol <=> H+ + Methanol + (10S)-Juvenile hormone III acid diol (rxn11536; conditional)
  requires: juvenile-hormone esterase (EC 3.1.1.59)
H2O + Juvenile hormone III acid <=> (10S)-Juvenile hormone III acid diol (rxn11538; gapfilling)
ATP + (10S)-Juvenile hormone III diol <=> ADP + H+ + (10S)-Juvenile hormone III diol phosphate (rxn11540; gapfilling)